Organism: Methanosarcina barkeri

Sub-pathway: carbamoyl phosphate from bicarbonate
Step 1 of 1: Carbamoyl phosphate synthase large chain, gene carB, UniProt P13258, EC 6.3.4.16, 6.3.5.5
  hydrogencarbonate + L-glutamine + 2 ATP + H2O = carbamoyl phosphate + L-glutamate + 2 ADP + phosphate + 2 H(+) [RHEA:18633]
  hydrogencarbonate + NH4(+) + 2 ATP = carbamoyl phosphate + 2 ADP + phosphate + 2 H(+) [RHEA:18029]
  Cofactors: Mg(2+), Mn(2+)
  Evidence for the pathway: by sequence model

Sub-pathway: L-arginine from L-ornithine and carbamoyl phosphate
Step 2 of 3: Argininosuccinate synthase, gene argG, UniProt P13257, EC 6.3.4.5
  L-citrulline + L-aspartate + ATP = 2-(N(omega)-L-arginino)succinate + AMP + diphosphate + H(+) [RHEA:10932]
  Location: Cytoplasm
  Evidence for the pathway: by sequence model

Pathway: L-arginine biosynthesis (amino-acid biosynthesis) in Methanosarcina barkeri.
